Prl3d1 (MGI:MGI:97606)
GO-CAM causal activity model. Organism: Mus musculus.

Other statements:
- Prl3d1 (located in extracellular region (part of placenta)) [direct assay: PMID 7720652]